Pathway figure: Crosstalk between BR signaling and nitrogen and phosphorus in rice
Paper: Harnessing brassinosteroid signaling in rice: from molecular pathways to environmentally adaptive breeding. Shuai Li, et al. Front Plant Sci. 2026 Feb 25;17(NA). PMC12976023, F2

Caption: Crosstalk between BR signaling and nitrogen and phosphorus in rice. (A) Pure ammonium promotes the accumulation of miR444, which enhances BR biosynthesis by relieving the transcriptional repression of BRD1 mediated by several MADS-box proteins. Elevated endogenous BR levels activate RAVL1 through the BRI1-dependent signaling pathway, leading to transcriptional activation of AMTs and enhanced ammonium uptake in rice roots. DLT functions as an integrative regulatory node in both BR signaling and nitrogen-response pathways to control tillering. The nitrogen-response negative regulator LBD suppresses TCP19 expression, while TCP19, as a transcription factor, represses DLT expression, forming a regulatory module that fine-tunes rice tiller development. (B) Pi starvation induces SPX1/2, which interact with RLI1 to inhibit its transcriptional activity. RLI1 undergoes alternative splicing to generate two isoforms, RLI1a and RLI1b. RLI1a, but not RLI1b, directly activates BR biosynthesis and signaling genes, while both isoforms participate in Pi starvation responses. Meanwhile, BR signaling promotes phosphate uptake by attenuating GSK2-mediated phosphorylation of PHR2. Arrows indicate activation or promotion, blunt-ended lines indicate inhibition, and dashed arrows denote indirect or multi-step regulation. The curve represents transcriptional regulation, while “+P” or “+Ub” represent phosphorylation or ubiquitination, respectively
